Reaction: S-formylglutathione (MNXM741595) [side 1] = S-formylglutathione (MNXM741595) [side 2]
Mass and charge balanced. Transport between compartments.

The same reaction in each source database:
- ModelSEED: S-Formylglutathione [inside] = S-Formylglutathione [outside]

Names: TR_met543_c_x

Source identifiers: ModelSEED rxn33017
MetaNetX MNXR180255
